Putative tyrosine-protein phosphatase auxilin (gene DNAJC6, UniProt O75061, HMDBP08897, locus 1p31.3); also called DnaJ homolog subfamily C member 6

Organism: Homo sapiens
Type: enzyme
EC: 3.1.3.-
General function: Involved in heat shock protein binding
Specific function: Recruits HSPA8/HSC70 to clathrin-coated vesicles and promotes uncoating of clathrin-coated vesicles (By similarity).
Domains: PTEN_C2 (PF10409), DnaJ (PF00226)

Reactions:
Protein tyrosine phosphate + Water = protein tyrosine + Phosphate (experimental data)

Associated metabolites:
Phosphate; Water

Pathways:
Endocytosis (map04144)

Gene Ontology:
Biological process: cellular membrane organization; peptidyl-tyrosine dephosphorylation; post-Golgi vesicle-mediated transport
Cellular component: cytosol
Function: heat shock protein binding; binding; protein binding
Molecular function: protein tyrosine phosphatase activity

References:
PMID 15489334, PMID 16710414, PMID 18669648, PMID 19413330, PMID 9455484